L-tryptophan degradation via kynurenine pathway in Cupriavidus pinatubonensis (strain JMP 134 / LMG 1197) (Cupriavidus necator (strain JMP 134))

Class: Amino-acid degradation

Sub-pathway: L-kynurenine from L-tryptophan
Step 2 of 2: Kynurenine formamidase, gene kynB (Reut_A0809), UniProt Q474J5, EC 3.5.1.9
  N-formyl-L-kynurenine + H2O = L-kynurenine + formate + H(+) [RHEA:13009]
  Cofactors: Zn(2+)
  Function: Catalyzes the hydrolysis of N-formyl-L-kynurenine to L-kynurenine, the second step in the kynurenine pathway of tryptophan degradation.
  Evidence for the pathway: by sequence model
